Automatic matches of the figure's words to Homo sapiens gene names (unchecked): CDH2, CDH1, ATM, MELK, CDK2, E2F1

Caption: Mechanism diagram. Inhibition of MELK could reduce BCa cell proliferation and migration. Specifically, the down‐regulation of MELK could restrain the repair of DSBs and then activate the ATM/CHK2/p53 pathway, further inducing G1/S cell cycle arrest and leading to the suppression of BCa cell proliferation. In addition, the down‐regulation of MELK could suppress the EMT pathway to reduce the migration of BCa cells
Paper: Inhibition of MELK produces potential anti‐tumour effects in bladder cancer by inducing G1/S cell cycle arrest via the ATM/CHK2/p53 pathway. Song Chen, et al. J Cell Mol Med. 2020 Jan;24(2):1804-1821. PMC6991658, Figure 9
Pathway figure: Mechanism diagram
